A KEGG ortholog group

## Pathways
* Nucleocytoplasmic transport (map03013)

This ortholog is exportin-6.
KEGG ortholog K25204
Symbol: XPO6, RANBP20

## Genes in model organisms
* Homo sapiens (human): XPO6
* Mus musculus (house mouse): Xpo6
* Drosophila melanogaster (fruit fly): ebo
* Rattus norvegicus (rat): Xpo6
* Danio rerio (zebrafish): xpo6

## Cross-references
* GO: 0005049

## References
* Stuven T et al. Exportin 6: a novel nuclear export receptor that is specific for profilin.actin complexes. EMBO J 22:5928-40 (2003) PMID:14592989
